Ortholog: DnaJ homolog subfamily C member 17
KEGG ortholog K09537
Symbol: DNAJC17

Functional classification:
KEGG Orthology (KO) > Brite Hierarchies > Protein families: genetic information processing > Chaperones and folding catalysts
Chaperones and folding catalysts > Heat shock proteins > HSP40 / DNAJ

Genes in model organisms:
Homo sapiens (human): DNAJC17
Mus musculus (house mouse): Dnajc17
Drosophila melanogaster (fruit fly): CG17187
Caenorhabditis elegans (nematode): dnj-22
Arabidopsis thaliana (thale cress): AT5G23590
Rattus norvegicus (rat): 134479429, 134479430, 134479431, 134479432, 134479433, Dnajc17l1, Dnajc17
Danio rerio (zebrafish): dnajc17
Schizosaccharomyces pombe (fission yeast): cwf23
Oryza sativa japonica (Japanese rice): 4331546

References:
Qiu XB et al. The diversity of the DnaJ/Hsp40 family, the crucial partners for Hsp70 chaperones. Cell Mol Life Sci 63:2560-70 (2006) doi:10.1007/s00018-006-6192-6
